Ortholog: small nucleolar RNA SNORD56
KEGG ortholog K26309
Symbol: SNORD56, U56

## Functional classification
  KEGG Orthology (KO) > Brite Hierarchies > Protein families: genetic information processing > Ribosome biogenesis
  KEGG Orthology (KO) > Brite Hierarchies > RNA family > Non-coding RNAs
  Ribosome biogenesis > Related small nucleolar RNAs > Box C/D snoRNAs > SnoRNAs act as guides for 2'-O-ribose methylation
  Non-coding RNAs > Small nucleolar RNA

## Genes in model organisms
  Homo sapiens (human): 124900239, 124900309, 124900323, 124900460, 124900481, 124900522, SNORD56, SNORD56B
  Mus musculus (house mouse): Gm57539, Gm23650
  Rattus norvegicus (rat): Snord56, 134478802

## References
  Kiss-Laszlo Z et al. Site-specific ribose methylation of preribosomal RNA: a novel function for small nucleolar RNAs. Cell 85:1077-88 (1996) PMID:8674114
